Organism: Mus musculus

Ligands in cell-cell communication lists:
Adcyap1 (Pituitary adenylate cyclase-activating polypeptide): listed by LIANA mouse consensus, NicheNet v1, OmniPath ligrecextra; predicted; PMID 32196115
Adm (Pro-adrenomedullin): listed by LIANA mouse consensus, NicheNet v1, OmniPath ligrecextra; predicted; PMID 32196115
Adm2 (Protein ADM2): listed by LIANA mouse consensus, NicheNet v1, OmniPath ligrecextra; predicted; PMID 32196115
Avp (Vasopressin-neurophysin 2-copeptin): listed by LIANA mouse consensus, NicheNet v1, OmniPath ligrecextra; predicted; PMID 32196115
Calca (Calcitonin gene-related peptide 1): listed by LIANA mouse consensus, NicheNet v1, OmniPath ligrecextra; predicted; PMID 32196115
Cga (Glycoprotein hormones alpha chain): listed by LIANA mouse consensus, NicheNet v1, OmniPath ligrecextra; predicted; PMID 32196115
Crh (Corticotropin-releasing hormone): listed by LIANA mouse consensus, NicheNet v1, OmniPath ligrecextra; predicted; PMID 32196115
Fshb (Follitropin subunit beta): listed by LIANA mouse consensus, NicheNet v1, OmniPath ligrecextra; predicted; PMID 32196115
Ghrh (Somatoliberin): listed by LIANA mouse consensus, NicheNet v1, OmniPath ligrecextra; predicted; PMID 32196115
Gip (Gastric inhibitory polypeptide): listed by LIANA mouse consensus, NicheNet v1, OmniPath ligrecextra; predicted; PMID 32196115
Iapp (Islet amyloid polypeptide): listed by LIANA mouse consensus, NicheNet v1, OmniPath ligrecextra; predicted; PMID 32196115
Pomc (Pro-opiomelanocortin): listed by LIANA mouse consensus, NicheNet v1, OmniPath ligrecextra; predicted; PMID 32196115
Pth (Parathyroid hormone): listed by LIANA mouse consensus, NicheNet v1, OmniPath ligrecextra; predicted; PMID 32196115
Rln3 (Relaxin-3): listed by LIANA mouse consensus, NicheNet v1, OmniPath ligrecextra; predicted; PMID 32196115
Gcg (Pro-glucagon): listed by NicheNet v1, OmniPath ligrecextra; predicted; PMID 32196115
Insl3 (Insulin-like 3): listed by LIANA mouse consensus, NicheNet v1; predicted
Lhb (Lutropin subunit beta): listed by LIANA mouse consensus, NicheNet v1; predicted
Nps (Neuropeptide S): listed by LIANA mouse consensus, OmniPath ligrecextra; PMID 32196115
Pth2 (Tuberoinfundibular peptide of 39 residues): listed by LIANA mouse consensus, OmniPath ligrecextra; PMID 32196115
Pthlh (Parathyroid hormone-related protein): listed by LIANA mouse consensus, NicheNet v1; predicted
Sct (Secretin): listed by NicheNet v1, OmniPath ligrecextra; predicted; PMID 32196115
Tshb (Thyrotropin subunit beta): listed by LIANA mouse consensus, NicheNet v1; predicted
Vip (VIP peptides): listed by LIANA mouse consensus, NicheNet v1; predicted
A0A0R4J003: listed by OmniPath ligrecextra; PMID 32196115
A2RTV8: listed by OmniPath ligrecextra; PMID 32196115
Calcb (Calcitonin gene-related peptide 2): listed by NicheNet v1; predicted
E9Q4F3: listed by OmniPath ligrecextra; PMID 32196115
G3X9G6: listed by OmniPath ligrecextra; PMID 32196115
Q5RL10: listed by OmniPath ligrecextra; PMID 32196115
Q924X4: listed by OmniPath ligrecextra; PMID 32196115
Rln1 (Prorelaxin 1): listed by NicheNet v1; predicted

Receptor: Gpr20
Protein name: G protein-coupled receptor 20